Ortholog: lysine 2,3-aminomutase
KEGG ortholog K01843
Symbol: kamA
EC: 5.4.3.2

Reactions catalysed:
* L-Lysine <=> (3S)-3,6-Diaminohexanoate (R00461)

Pathways:
* Lysine degradation (map00310)
* Metabolic pathways (map01100)

Functional classification:
* Enzymes > 5. Isomerases > 5.4  Intramolecular transferases > 5.4.3  Transferring amino groups > 5.4.3.2  lysine 2,3-aminomutase

Genes in model organisms:
* Bacillus subtilis subsp. subtilis 168: kamA

Cross-references:
* COG: COG1509
* GO: 0050066

References:
* Kreimeyer A et al. Identification of the last unknown genes in the fermentation pathway of lysine. J Biol Chem 282:7191-7 (2007) doi:10.1074/jbc.M609829200
